Relations of Homo sapiens KITLG in Comparative Toxicogenomics Database, through Pathway Commons
Pathway Commons computed the links between genes from records about chemicals. Many just mean that two genes share a chemical or a treatment in the cited papers.

KITLG changes the state of AKT1 [PMID 1374684, 1381348, 2466336, 2833705, 7543144, 7624799 and 115 more]; RPS6; TP53.
KITLG controls expression of GATA1 [PMID 21915944]; GYPA; LAT2; TFRC [PMID 21915944].
KITLG has its expression controlled by INS [PMID 28628672]; NOG [PMID 27188386].
KITLG has its state changed by GCLC [PMID 18556457, 26138014]; SLC39A8 [PMID 18556457, 26138014]; SP1 [PMID 18556457, 26138014].
KITLG is affected by (+)-artemisinic acid [PMID 23063590]; 1,4-benzoquinone [PMID 22960397]; 17beta-estradiol [PMID 19167446, 21185374, 31614463]; 17beta-hydroxy-5alpha-androstan-3-one [PMID 15953861]; 2,2',4,4'-Tetrabromodiphenyl ether [PMID 23146750]; 2,3,7,8-tetrachlorodibenzodioxine [PMID 21296121]; 2-palmitoylglycerol [PMID 37199045]; 3-isobutyl-1-methyl-7H-xanthine [PMID 28628672]; 5-fluorouracil [PMID 19098008]; Arsenic Trioxide [PMID 15761015, 20458559, 26705709]; Copper [PMID 30911355]; Gold [PMID 25523186]; LY294002 [PMID 21915944]; N-acetyl-L-cysteine [PMID 26138014]; Nutlin-3 [PMID 19098008]; PCB138 [PMID 21703328]; S-(1,2-dichlorovinyl)-L-cysteine [PMID 35811015]; Zinc deficiency [PMID 18316168]; aflatoxin B1 [PMID 20106945, 21632981, 21641981]; aflatoxin M1 [PMID 30928695]; all-trans-retinoic acid [PMID 21934132]; amiodarone [PMID 19774075]; ammonium hexachloroplatinate [PMID 19110044]; aristolochic acid A [PMID 33212167]; benzene [PMID 22960397].
KITLG is affected by benzo[a]pyrene [PMID 20106945, 22316170, 27901495, 32234424]; benzo[a]pyrene diol epoxide I [PMID 19150397]; benzophenanthridine [PMID 23117580]; bisphenol A [PMID 28628672, 31601247]; butanal [PMID 26079696]; butyric acid [PMID 17928716]; cadmium dichloride [PMID 26138014]; calcitriol [PMID 16002434]; cannabidiol [PMID 36519830]; carbamazepine [PMID 25979313]; ceric oxide [PMID 24821434]; chelator [PMID 30911355]; cholesterol [PMID 26296894]; cisplatin [PMID 21151649, 27392435]; daidzein [PMID 27424125]; daidzein 7-O-beta-D-glucoside [PMID 27424125]; deoxynivalenol [PMID 27757495, 31863870, 35307453]; dexamethasone [PMID 28628672]; dorsomorphin [PMID 27188386]; doxorubicin [PMID 25529476, 30031762]; entinostat [PMID 26272509, 27188386]; erlotinib hydrochloride [PMID 24979617]; fulvestrant [PMID 31601247]; fumonisin B1 [PMID 27757495]; gemcitabine [PMID 20531411, 24979617].
KITLG is affected by genistein [PMID 27424125]; genistein 7-O-beta-D-glucoside [PMID 27424125]; glycitein [PMID 27424125]; glycitin [PMID 27424125]; hexamethylene diisocyanate [PMID 19110044]; hydrogen peroxide [PMID 20044591]; hydroquinone [PMID 22960397]; indometacin [PMID 28628672]; lead diacetate [PMID 22839698]; lead(0) [PMID 28903495]; lipopolysaccharide [PMID 18437699, 35811015]; lysophosphatidic acid [PMID 21915944]; melphalan [PMID 22363485]; mercury dibromide [PMID 26272509, 27188386]; methotrexate [PMID 17400583, 24449571]; methylisothiazolinone [PMID 31629900]; nickel dichloride [PMID 18437699]; nickel sulfate [PMID 22714537]; oxymetholone [PMID 15953861]; panobinostat [PMID 26272509, 27188386]; paracetamol [PMID 21420995, 33387578]; perfluorooctanoic acid [PMID 23146750, 32068100]; permethrin [PMID 37047231]; phenylmercury acetate [PMID 26272509, 27188386]; potassium chromate [PMID 22714537].
KITLG is affected by quercetin [PMID 21915944, 23727915]; silicon dioxide [PMID 23806026, 25895662]; silver(1+) nitrate [PMID 22831968]; sunitinib [PMID 31533062]; torcetrapib [PMID 23228038]; trichostatin A [PMID 24935251, 26272509, 27188386]; trimellitic anhydride [PMID 19110044]; urethane [PMID 28818685]; valproic acid [PMID 19101580, 23179753, 24383497, 24935251, 26272509, 27188386 and 1 more]; vorinostat [PMID 26272509, 27188386]; wortmannin [PMID 23001822]; zearalenone [PMID 27757495]; zinc protoporphyrin [PMID 22839698]; zoledronic acid [PMID 24714768].